FAS-II cycle used by M
New Approaches to Target the Mycolic Acid Biosynthesis Pathway for the Development of Tuberculosis Therapeutics. E. Jeffrey North, et al. Curr Pharm Des. ;20(27):4357-4378. PMC4568743, F8

FAS-II cycle used by M. tb to elongate fatty acids in the synthesis of mycolic acids. β-ketoacyl-ACP synthase A (KasA), β-ketoacyl-ACP synthase B (KasB), β-ketoacyl-ACP reductase (MabA), β-hydroxyacyl-ACP dehydratases (HadAB and HadBC), enoyl-ACP reductase (InhA).

Candidate Mus musculus genes, from OCR of the figure and alias matching: oh, H20, Inha
